Organism: Lachnospira eligens (strain ATCC 27750 / DSM 3376 / VPI C15-48 / C15-B4) (Eubacterium eligens)

Sub-pathway: 2-dehydro-3-deoxy-D-gluconate from pectin
Step 4 of 5: 4-deoxy-L-threo-5-hexosulose-uronate ketol-isomerase, gene kduI (EUBELI_01111), UniProt C4Z0J8, EC 5.3.1.17
  5-dehydro-4-deoxy-D-glucuronate = 3-deoxy-D-glycero-2,5-hexodiulosonate [RHEA:23896]
  Cofactors: Zn(2+)
  Function: Catalyzes the isomerization of 5-dehydro-4-deoxy-D-glucuronate to 3-deoxy-D-glycero-2,5-hexodiulosonate.
  Evidence for the pathway: by sequence model

Pathway: pectin degradation (glycan metabolism) in Lachnospira eligens (strain ATCC 27750 / DSM 3376 / VPI C15-48 / C15-B4) (Eubacterium eligens).
